SEC23A: pathway-derived functional interactions
Reactome functional interaction network. Organism: Homo sapiens.

- SEC23A acts on and is acted on by [catalysis, same complex, shared input] SAR1B, SEC13, SEC24A, SEC24B, SEC24C, SEC24D, SEC31A.
- SEC23A acts on and is inhibited (-) by [catalysis, inhibition, same complex, shared input] B2M, HLA-A, HLA-B, HLA-C, HLA-E, HLA-F, HLA-G, HLA-H.
- SEC23A is acted on by [catalysis] CSNK1D.
- SEC23A is functionally linked, without direction, to [same complex, same reaction] TRAPPC2B.
- SEC23A is functionally linked, without direction, to [same complex, shared input] AREG, CD59, CD74, CNIH1, CNIH2, CNIH3, COL7A1, CTSC, CTSZ, F5, F8, FOLR1, GOLGA2, GORASP1, GOSR2, GRIA1, HLA-DPA1, HLA-DPB1, HLA-DQA1, HLA-DQA2, HLA-DQB1, HLA-DQB2, HLA-DRA, HLA-DRB1, HLA-DRB3, HLA-DRB4, HLA-DRB5, LMAN1, MCFD2, MIA2, MIA3, PREB, RAB1A, SCAP, SEC16A, SEC16B, SEC22B, SEC23IP, SERPINA1, SREBF1, SREBF2, STX5, TFG, TGFA, TMED10, TMED2, TRAPPC1, TRAPPC10, TRAPPC2L, TRAPPC3, TRAPPC4, TRAPPC5, TRAPPC6A, TRAPPC6B, TRAPPC9, USO1.
- SEC23A is functionally linked, without direction, to [shared input] BET1, SCFD1.
- SEC23A is inhibited by (-) [inhibition] ATG14, BECN1, PIK3C3, PIK3R4.